Ears2 (MGI:MGI:1914667)
Organism: Mus musculus
Type: Gene Ontology causal activity model

Other statements:
- Ears2 (located in mitochondrion) [PMID 18614015]